Reaction: adenosine 5'-phosphosulfate (MNXM1103086) + a reduced two electron carrier (MNXM36) = sulfite (MNXM726339) + AMP (MNXM728294) + Acceptor (MNXM8975)
Not balanced or not checked.
Compounds:
- adenosine 5'-phosphosulfate (MNXM1103086; chebi:58243), C10H12N5O10PS, charge -2, SMILES NC1=NC=NC2=C1N=CN2[C@@H]1O[C@H](COP(=O)([O-])OS(=O)(=O)[O-])[C@@H](O)[C@H]1O
- a reduced two electron carrier (MNXM36; metacycM:Donor-H2), H4*, charge 0, SMILES [H][*]([H])([H])[H]
- sulfite (MNXM726339; chebi:17359), O3S, charge -2, SMILES O=S([O-])[O-]
- AMP (MNXM728294; chebi:456215), C10H12N5O7P, charge -2, SMILES NC1=NC=NC2=C1N=CN2[C@@H]1O[C@H](COP(=O)([O-])[O-])[C@@H](O)[C@H]1O
- Acceptor (MNXM8975; keggC:C00028)

The same reaction in each source database:
- ModelSEED: AMP + 2 H+ + Sulfite + Acceptor = APS + Donor-H2
- ModelSEED: AMP + Sulfite + Acceptor = APS + Donor-H2

Names: adenylyl-sulfate reductase; ADENYLYLSULFATE-REDUCTASE-RXN.c; AMP, sulfite:(acceptor) oxidoreductase (adenosine-5'-phosphosulfate-forming); AMP,sulfite:acceptor oxidoreductase (adenosine-5'-phosphosulfate-forming); APS reductase; APS-reductase; Adenylylsulfate reductase; adenosine 5'-phosphosulfate reductase; adenosine phosphosulfate reductase; ADENYLYLSULFATE-REDUCTASE-RXN.d; ADENYLYLSULFATE-REDUCTASE-RXN.n
EC numbers: 1.8.99.2 (adenylyl-sulfate reductase)
Source identifiers: ModelSEED rxn19074, ModelSEED rxn27687, ModelSEED rxn38025
MetaNetX MNXR196494
